# MetR regulon

Organism: Roseovarius sp. 217
Source: RegPrecise 3
Regulator type: Transcription factor
Regulation mode: repressor (activator)
Size: 3 genes in 3 operons
Method: comparative genomics reconstruction; positions are relative to the first gene's start codon

Regulated operons:
- metF. Site: ATGAAGTTGTCTCAC at -74 (score 4.8). Genes: metF (ROS217_15580): 5,10-methylenetetrahydrofolate reductase (EC 1.5.1.20).
- bhmT. Site: ATGAAATTTATGCAT at -73 (score 4.2). Genes: bhmT (ROS217_19582): Betaine--homocysteine S-methyltransferase (EC 2.1.1.5).
- metR. Site: GTGAGACAACTTCAT at -48 (score 4.8). Genes: metR (ROS217_15585): Homocysteine-responsive transcriptional regulator of methionine metabolism, LysR family.

Biological process: Methionine biosynthesis
Effector: Homocysteine
Regulator family: LysR
Regulator locus tag: ROS217_15585
Regulog: MetR - Rhodobacterales
